DENN domain-containing protein 2
KEGG ortholog K20161
Symbol: DENND2

Functional classification:
  KEGG Orthology (KO) > Brite Hierarchies > Protein families: genetic information processing > Membrane trafficking
  Membrane trafficking > Endosome - Golgi transport > Rab GTPases and associated proteins > Rab associated proteins

Genes in model organisms:
  Homo sapiens (human): DENND2C, DENND2A, DENND2B, DENND2D
  Mus musculus (house mouse): Dennd2a, Dennd2c, Dennd2d, Dennd2b
  Rattus norvegicus (rat): Dennd2c, Dennd2b, Dennd2d, Dennd2a
  Danio rerio (zebrafish): dennd2b, dennd2db, si:dkey-82f1.1, dennd2c, dennd2da

Cross-references:
  GO: 0005085

References:
  Yoshimura S et al. Family-wide characterization of the DENN domain Rab GDP-GTP exchange factors. J Cell Biol 191:367-81 (2010) doi:10.1083/jcb.201008051
